MNXR176968: RXN-7624.c

Reaction: Gibberellin A9 + CO2 + NADP(+) = gibberellin A12 + O2 + NADPH
Not balanced or not checked.
EC numbers: 1.14.-.-

The same reaction in each source database:
- ModelSEED rxn24334 (RXN-7624.c): NADPH + O2 + Gibberellin A12 = NADP + CO2 + 4 H+ + Gibberellin A9
